Organism: Pseudomonas aeruginosa PAO1
Location: Unknown
Specific function: N-acetyltransferase activity

Gene Ontology:
Function: N-acetyltransferase activity

Protein: hypothetical protein (PA4794)